Organism: Homo sapiens

Regulation collected from pathway and interaction resources:
1. TP53 (Cellular tumor antigen p53) activates [this gene product] [BioGRID, HINT, HPRD, SPIKE, Wang; PMID 11511362, 12851404, 12067065, 19118006, 16713569]
2. E2F1 (Transcription factor E2F1) activates [this gene product] [SPIKE; PMID 15706352]
3. HIPK2 (Homeodomain-interacting protein kinase 2) acts on [this gene product] [HPRD, PhosphoPoint; PMID 12851404]
4. MIR155HG (HSPA8-interacting micropeptide miPEP155) inhibits [this gene product] [SPIKE; PMID 17911264]
5. TP73 (Tumor protein p73) activates [this gene product] [SPIKE; PMID 16044147]
6. AR (Androgen receptor) regulates transcription of [this gene product] [HTRIdb; PMID 20610535]
7. E2F1 (Transcription factor E2F1) induces transcription of [this gene product] [TRRUST, DoRothEA confidence D; PMID 15706352]
8. FOXP3 (Forkhead box protein P3) regulates transcription of [this gene product] [HTRIdb; PMID 20554955]
9. MYC (Myc proto-oncogene protein) represses transcription of [this gene product] [ExTRI, NTNU.Curated; PMID 21219856]
10. MYCN (N-myc proto-oncogene protein) represses transcription of [this gene product] [TRRUST, DoRothEA confidence D; PMID 17495526]
11. TP53 (Cellular tumor antigen p53) induces transcription of [this gene product] [DoRothEA-reviews, RegNetwork, TFactS, TRED, DoRothEA confidence A; PMID 18431400]
12. hsa-miR-155-5p targets the mRNA of [this gene product] [miR2Disease, miRDeathDB, miRTarBase, ncRDeathDB; PMID 21213215, 17911264, 21093163, 23209550, 23568502, 24152184, 25601564, 35070952, 23717325]
13. hsa-miR-155* targets the mRNA of [this gene product] [miRDeathDB, ncRDeathDB; PMID 21213215, 17911264, 23568502, 23717325]
14. hsa-miR-125b targets the mRNA of [this gene product] [miRTarBase, miRecords; PMID 21970405, 26388699, 21935352]
15. hsa-miR-17-5p targets the mRNA of [this gene product] [miRTarBase, ncRDeathDB; PMID 22730212, 23333058]
16. hsa-miR-106a targets the mRNA of [this gene product] [ncRDeathDB; PMID 25510666]
17. hsa-miR-106a-3p targets the mRNA of [this gene product] [ncRDeathDB; PMID 25510666]
18. hsa-miR-129 targets the mRNA of [this gene product] [miRecords; PMID 19487295]
19. hsa-miR-130b* targets the mRNA of [this gene product] [ncRDeathDB; PMID 18974142]
20. hsa-miR-130b-3p targets the mRNA of [this gene product] [miR2Disease, miRTarBase, ncRDeathDB; PMID 18974142]
21. hsa-miR-142-5p targets the mRNA of [this gene product] [miRTarBase; PMID 23209550]
22. hsa-miR-182-5p targets the mRNA of [this gene product] [miRTarBase; PMID 24447717]
23. hsa-miR-190a-3p targets the mRNA of [this gene product] [ncRDeathDB; PMID 25086243]
24. hsa-miR-190a-5p targets the mRNA of [this gene product] [ncRDeathDB; PMID 25086243]
25. hsa-miR-190b-5p targets the mRNA of [this gene product] [ncRDeathDB; PMID 25086243]
26. hsa-miR-19a targets the mRNA of [this gene product] [miRTarBase; PMID 26367773]
27. hsa-miR-20;hsa-miR-20a targets the mRNA of [this gene product] [miRTarBase; PMID 23333058]
28. hsa-miR-20b-5p targets the mRNA of [this gene product] [miRTarBase; PMID 32622332]
29. hsa-miR-22-3p targets the mRNA of [this gene product] [ncRDeathDB; PMID 23349832]
30. hsa-miR-22-5p targets the mRNA of [this gene product] [ncRDeathDB; PMID 23349832]
31. hsa-miR-221 targets the mRNA of [this gene product] [miRTarBase; PMID 32477928]
32. hsa-miR-8055 targets the mRNA of [this gene product] [miRTarBase; PMID 33117693]
33. hsa-miR-93 targets the mRNA of [this gene product] [miR2Disease, miRTarBase, ncRDeathDB; PMID 18974142]
34. hsa-miR-93-3p targets the mRNA of [this gene product] [ncRDeathDB; PMID 18974142]
35. Binding partners, no direction known: GABARAPL1 [HuRI, IntAct; PMID 32296183]

Intercellular roles and location: intracellular

Target: TP53INP1
Identifier: Q96A56
Protein name: Tumor protein p53-inducible nuclear protein 1